Organism: Staphylococcus epidermidis (strain ATCC 35984 / DSM 28319 / BCRC 17069 / CCUG 31568 / BM 3577 / RP62A)

Member: Elongation factor P, gene efp (SERP1093), UniProt Q5HP20
  Location: Cytoplasm
  Function: Involved in peptide bond synthesis. Stimulates efficient translation and peptide-bond synthesis on native or reconstituted 70S ribosomes in vitro. Probably functions indirectly by altering the affinity of the ribosome for aminoacyl-tRNA, thus increasing their reactivity as acceptors for peptidyl transferase.
  Evidence for the pathway: by sequence model

Pathway: polypeptide chain elongation (protein biosynthesis) in Staphylococcus epidermidis (strain ATCC 35984 / DSM 28319 / BCRC 17069 / CCUG 31568 / BM 3577 / RP62A).
